Ortholog: 23S rRNA (guanine2445-N2)-methyltransferase
KEGG ortholog K25137
Symbol: rlmL
EC: 2.1.1.173

Functional classification
- KEGG Orthology (KO) > Brite Hierarchies > Protein families: genetic information processing > Ribosome biogenesis
- Enzymes > 2. Transferases > 2.1  Transferring one-carbon groups > 2.1.1  Methyltransferases > 2.1.1.173  23S rRNA (guanine2445-N2)-methyltransferase
- Ribosome biogenesis > Prokaryotic type > rRNA modification factors > 23S rRNA modification factors

Genes in model organisms
- Synechocystis sp. PCC 6803: slr0064

Cross-references
- COG: COG0116
- GO: 0052915

References
- Kimura S et al. Base methylations in the double-stranded RNA by a fused methyltransferase bearing unwinding activity. Nucleic Acids Res 40:4071-85 (2012) doi:10.1093/nar/gkr1287
